MNXR198443: riboflavin kinase

Reaction: roseoflavin + ATP = roseoflavin 5'-phosphate + H(+) + ADP
Mass and charge balanced.
Compounds:
- roseoflavin (MNXM12900; chebi:136521), C18H22N5O6, charge -1, SMILES CC1=CC2=C(C=C1N(C)C)N(C[C@H](O)[C@H](O)[C@H](O)CO)C1=NC(=O)[N-]C(=O)C1=N2
- ATP (MNXM3; chebi:30616), C10H12N5O13P3, charge -4, SMILES NC1=NC=NC2=C1N=CN2[C@@H]1O[C@H](COP(=O)([O-])OP(=O)([O-])OP(=O)([O-])[O-])[C@@H](O)[C@H]1O
- roseoflavin 5'-phosphate (MNXM1372343; metacycM:CPD-19839), C18H21N5O9P, charge -3, SMILES CC1=C(N(C)C)C=C2C(=C1)N=C1C(=O)[N-]C(=O)N=C1N2C[C@H](O)[C@H](O)[C@H](O)COP(=O)([O-])[O-]
- H(+) (MNXM1; mnx:PROTON), H, charge 1, SMILES [H+]
- ADP (MNXM40333; chebi:456216), C10H12N5O10P2, charge -3, SMILES NC1=NC=NC2=C1N=CN2[C@@H]1O[C@H](COP(=O)([O-])OP(=O)([O-])[O-])[C@@H](O)[C@H]1O
EC numbers: 2.7.1.26 (riboflavin kinase)

The same reaction in each source database:
- MetaCyc RXN-18510: roseoflavin + ATP => roseoflavin 5'-phosphate + ADP + H+
